Increase, Oxidative Stress leads to The NO synthase pathway activation
Key event relationship 3293, AOP-Wiki
Upstream event: Increase, Oxidative Stress
Downstream event: The NO synthase pathway activation

Part of:
- Adverse outcome pathway of PFAS-induced vascular disrupting effects  via activating oxidative stress related pathways (AOP 538)